Organism: Candida albicans (strain WO-1) (Yeast)

Sub-pathway: S-methyl-5-thio-alpha-D-ribose 1-phosphate from S-methyl-5'-thioadenosine (phosphorylase route)
Step 1 of 1: S-methyl-5'-thioadenosine phosphorylase, gene MEU1, UniProt C4YQD9, EC 2.4.2.28
  S-methyl-5'-thioadenosine + phosphate => 5-(methylsulfanyl)-alpha-D-ribose 1-phosphate + adenine [RHEA:11852]
  Location: Cytoplasm. Nucleus
  Function: Catalyzes the phosphorolytic cleavage of S-methyl-5'-thioadenosine (MTA) to adenine and 5-methylthioribose1-phosphate. Involved in the breakdown of MTA, a major by-product of polyamine biosynthesis. Responsible for the first step in the methionine salvage pathway after MTA has been generated from S-adenosylmethionine. Has broad substrate specificity with 6-aminopurine nucleosides as preferred substrates.
  Evidence for the pathway: by sequence model

Sub-pathway: L-methionine from S-methyl-5-thio-alpha-D-ribose 1-phosphate
Step 1 of 6: Methylthioribose-1-phosphate isomerase, gene MRI1, UniProt C4YJ78, EC 5.3.1.23
  5-(methylsulfanyl)-alpha-D-ribose 1-phosphate = 5-(methylsulfanyl)-D-ribulose 1-phosphate [RHEA:19989]
  Location: Cytoplasm. Nucleus
  Evidence for the pathway: by sequence model
Step 2 of 6: Methylthioribulose-1-phosphate dehydratase, gene MDE1, UniProt C4YRG6, EC 4.2.1.109
  5-(methylsulfanyl)-D-ribulose 1-phosphate = 5-methylsulfanyl-2,3-dioxopentyl phosphate + H2O [RHEA:15549]
  Cofactors: Zn(2+)
  Location: Cytoplasm
  Function: Catalyzes the dehydration of methylthioribulose-1-phosphate (MTRu-1-P) into 2,3-diketo-5-methylthiopentyl-1-phosphate (DK-MTP-1-P).
  Evidence for the pathway: by sequence model
Step 3 of 6: Enolase-phosphatase E1, gene UTR4, UniProt C4YJE1, EC 3.1.3.77
  5-methylsulfanyl-2,3-dioxopentyl phosphate + H2O = 1,2-dihydroxy-5-(methylsulfanyl)pent-1-en-3-one + phosphate [RHEA:21700]
  Cofactors: Mg(2+)
  Location: Cytoplasm. Nucleus
  Evidence for the pathway: by sequence model
Step 4 of 6: Enolase-phosphatase E1, gene UTR4, UniProt C4YJE1, EC 3.1.3.77
  5-methylsulfanyl-2,3-dioxopentyl phosphate + H2O = 1,2-dihydroxy-5-(methylsulfanyl)pent-1-en-3-one + phosphate [RHEA:21700]
  Cofactors: Mg(2+)
  Location: Cytoplasm. Nucleus
  Function: Bifunctional enzyme that catalyzes the enolization of 2,3-diketo-5-methylthiopentyl-1-phosphate (DK-MTP-1-P) into the intermediate 2-hydroxy-3-keto-5-methylthiopentenyl-1-phosphate (HK-MTPenyl-1-P), which is then dephosphorylated to form the acireductone 1,2-dihydroxy-3-keto-5-methylthiopentene (DHK-MTPene).
  Evidence for the pathway: by sequence model
Step 5 of 6: Acireductone dioxygenase, gene ADI1, UniProt C4YCU0, EC 1.13.11.54, 1.13.11.53
  1,2-dihydroxy-5-(methylsulfanyl)pent-1-en-3-one + O2 = 4-methylsulfanyl-2-oxobutanoate + formate + 2 H(+) [RHEA:24504]
  1,2-dihydroxy-5-(methylsulfanyl)pent-1-en-3-one + O2 = 3-(methylsulfanyl)propanoate + CO + formate + 2 H(+) [RHEA:14161]
  Cofactors: Fe(2+), Ni(2+)
  Location: Cytoplasm. Nucleus
  Function: Catalyzes 2 different reactions between oxygen and the acireductone 1,2-dihydroxy-3-keto-5-methylthiopentene (DHK-MTPene) depending upon the metal bound in the active site. Fe-containing acireductone dioxygenase (Fe-ARD) produces formate and 2-keto-4-methylthiobutyrate (KMTB), the alpha-ketoacid precursor of methionine in the methionine recycle pathway. Ni-containing acireductone dioxygenase (Ni-ARD) produces methylthiopropionate, carbon monoxide and formate, and does not lie on the methionine recycle pathway.
  Evidence for the pathway: by sequence model

Pathway: L-methionine biosynthesis via salvage pathway (amino-acid biosynthesis) in Candida albicans (strain WO-1) (Yeast).
